C1x-C8x:*-*:C1y+C8y-C8x+C8y; C1y-C8x:C1d-*:C1x+O2x-C8x+O2x
KEGG reaction class RC02250 (atom-type changes at the reaction centre, the different atoms and the matched atoms)

## Substrate-product pairs
Angelicin / (+)-Columbianetin
Marmesin / Psoralen
Dictamnine / Platydesmine

## Reactions
Marmesin + [Reduced NADPH---hemoprotein reductase] + Oxygen <=> Psoralen + [Oxidized NADPH---hemoprotein reductase] + Acetone + 2 H2O (R08207)
Platydesmine <=> Dictamnine (R08475)
(+)-Columbianetin + [Reduced NADPH---hemoprotein reductase] + Oxygen <=> Angelicin + [Oxidized NADPH---hemoprotein reductase] + Acetone + 2 H2O (R09002)

## Pathways
Biosynthesis of various alkaloids (rn00996)
Biosynthesis of various plant secondary metabolites (rn00999)
Biosynthesis of secondary metabolites (rn01110)

## Orthologs
psoralen synthase [EC:1.14.14.141] (K21714)
angelicin synthase [EC:1.14.14.148] (K21715)
